Operon: spoIIIE to ymfC operon
Species: Bacillus subtilis 168
Database: SubtiWiki

Genes in order:
1. spoIIIE (BSU_16800): ATP-dependent dsDNA translocase required for chromosome partition
2. ymfC (BSU_16810): transcriptional regulator (GntR family)

Sigma factor: sigA
